# Afap1l1 (actin filament associated protein 1-like 1)

Organism: Mus musculus
Source: PhosphoSitePlus regulatory sites

Modified sites with a known effect (2):
- Y127 phosphorylation: KPPPEDYyEEALPLG | function: molecular association, regulation | process: cell motility, induced; cytoskeletal reorganization | protein binding: VAV2 (induced) | PMID 26212012
- Y557 phosphorylation: QWPEPRIyDEVPYEK | function: molecular association, regulation | process: cell motility, induced; cytoskeletal reorganization | protein binding: NCK2 (induced) | PMID 26212012

Protein type: Unknown function
UniProt: Q8BZI0
